Reaction: 1,2-Diacyl-sn-glycerol(16:1(9Z)/20:5(5Z,8Z,11Z,14Z,17Z)) (MNXM1091529) + Phosphatidylcholine(16:1(9Z)/16:1(9Z)) (MNXM1093732) = 1-16:1(9Z)-2-lysophosphatidylcholine (MNXM1091650) + Triacylglycerol (16:1(9Z)/20:5(5Z,8Z,11Z,14Z,17Z)/16:1(9Z)) (MNXM1094203)
Not balanced or not checked.

The same reaction in each source database:
- BiGG: 1-16:1(9Z)-2-lysophosphatidylcholine + Triacylglycerol (16:1(9Z)/20:5(5Z,8Z,11Z,14Z,17Z)/16:1(9Z)) = 1,2-Diacyl-sn-glycerol(16:1(9Z)/20:5(5Z,8Z,11Z,14Z,17Z)) + Phosphatidylcholine(16:1(9Z)/16:1(9Z))

Names: Phospholipid: diacylglycerol acyltransferase (16:1(9Z)/20:5(5Z,8Z,11Z,14Z,17Z)/16:1(9Z))

Source identifiers: BiGG PLDAGAT_HDE_EPA_HDE_PC_3_c
MetaNetX MNXR161294
